Organism: Homo sapiens

Ligands in cell-cell communication lists:
- NPFF (Pro-FMRFamide-related neuropeptide FF): listed by Baccin 2019 (via LIANA), CellChatDB (via LIANA), CellChatDB v2, CellPhoneDB v5, CellTalkDB, Cellinker (via LIANA), ConnectomeDB2025, Guide to Pharmacology (via LIANA), HPMR (via LIANA), LIANA consensus, LRdb, NicheNet v1, NicheNet v2, OmniPath ligrecextra, Pavlicev 2017, Qiao 2014, Ramilowski 2015, connectomeDB2020, iTALK; NPFF signalling; secreted signaling; KEGG: hsa04080; Signaling by Neuropeptide precursor; ligand-receptor; secreted ligand; literature supported; stimulation; PMID 11024015, 12421602, 11325787, 10851242, 12609745, 11481330
- NPVF (Pro-FMRFamide-related neuropeptide VF): listed by Baccin 2019 (via LIANA), CellChatDB (via LIANA), CellChatDB v2, CellTalkDB, Cellinker (via LIANA), ConnectomeDB2025, LIANA consensus, LRdb, NicheNet v1, NicheNet v2, OmniPath ligrecextra, Pavlicev 2017, Ramilowski 2015, connectomeDB2020, iTALK; NPVF signalling; secreted signaling; secreted ligand; literature supported; stimulation; PMID 29106375, 12242085, 12421602, 11481330
- HCRT (Hypocretin neuropeptide precursor): listed by Baccin 2019 (via LIANA), CellTalkDB, Cellinker (via LIANA), ConnectomeDB2025, LIANA consensus, LRdb, NicheNet v1, NicheNet v2, OmniPath ligrecextra, Qiao 2014, Ramilowski 2015, connectomeDB2020, iTALK; secreted ligand; literature supported; predicted; PMID 12609745
- NPY (Pro-neuropeptide Y): listed by Baccin 2019 (via LIANA), CellTalkDB, Cellinker (via LIANA), ConnectomeDB2025, LIANA consensus, LRdb, NicheNet v1, NicheNet v2, OmniPath ligrecextra, Ramilowski 2015, connectomeDB2020, iTALK; secreted ligand; literature supported; predicted; PMID 11325787, 12609745
- KISS1 (Metastasis-suppressor KiSS-1): listed by ConnectomeDB2025, NicheNet v1; inferred from the human pair; predicted; PMID 24900254
- PPY (Pancreatic polypeptide prohormone): listed by NicheNet v1, NicheNet v2
- QRFP (Orexigenic neuropeptide QRFP): listed by ConnectomeDB2025, NicheNet v1; predicted; PMID 23911743
- (-)-Morphine: listed by MetaLinksDB; metabolite binding; score 463
- 2-Arachidonyl Glycerol ether: listed by MetaLinksDB; metabolite binding; score 205
- AGT (Angiotensinogen): listed by NicheNet v1; predicted
- ANXA1 (Annexin A1): listed by NicheNet v1; predicted
- APP (Amyloid-beta precursor protein): listed by NicheNet v1; predicted
- AVP (Vasopressin-neurophysin 2-copeptin): listed by NicheNet v1; predicted
- Acetaldehyde: listed by MetaLinksDB; metabolite binding; score 322
- Acetylcholine: listed by MetaLinksDB; metabolite activation; score 921
- Adenosine: listed by MetaLinksDB; metabolite binding; score 294
- Alfentanil: listed by MetaLinksDB; metabolite binding; score 273
- Amitriptyline: listed by MetaLinksDB; metabolite binding; score 286
- Amoxapine: listed by MetaLinksDB; metabolite binding; score 214
- Amphetamine: listed by MetaLinksDB; metabolite binding; score 275
- Anandamide: listed by MetaLinksDB; metabolite binding; score 211
- CCK (Cholecystokinin): listed by NicheNet v1; predicted
- Carvedilol: listed by MetaLinksDB; metabolite binding; score 274
- Chlorpromazine: listed by MetaLinksDB; metabolite binding; score 267
- Ciprofloxacin: listed by MetaLinksDB; metabolite binding; score 282
- Clenbuterol: listed by MetaLinksDB; metabolite binding; score 276
- Cyclohexylamine: listed by MetaLinksDB; metabolite binding; score 307
- D-Mannose: listed by MetaLinksDB; metabolite binding; score 322
- Desipramine: listed by MetaLinksDB; metabolite binding; score 280
- Dopamine: listed by MetaLinksDB; metabolite binding; score 274
- EDN1 (Endothelin-1): listed by NicheNet v1; predicted
- EDN2 (Endothelin-2): listed by NicheNet v1; predicted
- EDN3 (Endothelin-3): listed by NicheNet v1; predicted
- F2 (Prothrombin): listed by NicheNet v1; predicted
- GAST (Gastrin): listed by NicheNet v1; predicted
- GCG (Pro-glucagon): listed by NicheNet v1; predicted
- GHRL (Appetite-regulating hormone): listed by NicheNet v1; predicted
- GNRH1 (Progonadoliberin-1): listed by NicheNet v1; predicted
- GRP (Gastrin-releasing peptide): listed by NicheNet v1; predicted
- Glycine: listed by MetaLinksDB; metabolite binding; score 283
- Histamine: listed by MetaLinksDB; metabolite binding; score 935; metabolite activation
- KNG1 (Kininogen-1): listed by NicheNet v1; predicted
- NMB (Neuromedin-B): listed by NicheNet v1; predicted
- NMS (Neuromedin-S): listed by NicheNet v1; predicted
- NMU (Neuromedin-U): listed by NicheNet v1; predicted
- NPS (Neuropeptide S): listed by NicheNet v1; predicted
- NTS (Neurotensin/neuromedin N): listed by NicheNet v1; predicted
- Norepinephrine: listed by MetaLinksDB; metabolite binding; score 928
- Nortriptyline: listed by MetaLinksDB; metabolite binding; score 286
- OXT (Oxytocin-neurophysin 1 proprotein): listed by NicheNet v1; predicted
- Oxymetazoline: listed by MetaLinksDB; metabolite binding; score 270
- PA(16:0/16:0): listed by MetaLinksDB; metabolite binding; score 322
- PE(16:0/16:0): listed by MetaLinksDB; metabolite binding; score 322
- PMCH (Pro-MCH): listed by NicheNet v1; predicted
- PRLH (Prolactin-releasing peptide): listed by ConnectomeDB2025; PMID 23911743
- PROK1 (Prokineticin-1): listed by NicheNet v1; predicted
- PROK2 (Prokineticin-2): listed by NicheNet v1; predicted
- Palmitic acid: listed by MetaLinksDB; metabolite binding; score 945; metabolite activation
- Polyoxyethylene 40 monostearate: listed by MetaLinksDB; metabolite binding; score 287
- Prazosin: listed by MetaLinksDB; metabolite binding; score 366
- Prostaglandin E1: listed by MetaLinksDB; metabolite binding; score 271
- Prostaglandin E2: listed by MetaLinksDB; metabolite binding; score 937
- Retinal: listed by MetaLinksDB; metabolite binding; score 322
- SAA1 (Serum amyloid A-1 protein): listed by NicheNet v1; predicted
- Serotonin: listed by MetaLinksDB; metabolite binding; score 928
- TAC1 (Protachykinin-1): listed by NicheNet v1; predicted
- TAC3 (Tachykinin-3): listed by NicheNet v1; predicted
- TRH (Pro-thyrotropin-releasing hormone): listed by NicheNet v1; predicted
- Tamsulosin: listed by MetaLinksDB; metabolite binding; score 325
- Thioproperazine: listed by MetaLinksDB; metabolite binding; score 275
- Thromboxane A2: listed by MetaLinksDB; metabolite inhibition; score 921
- Thymidine: listed by MetaLinksDB; metabolite binding; score 205
- Trazodone: listed by MetaLinksDB; metabolite binding; score 209
- Trehalose: listed by MetaLinksDB; metabolite binding; score 322
- UTS2 (Urotensin-2): listed by NicheNet v1; predicted
- UTS2B (Urotensin-2B): listed by NicheNet v1; predicted
- Uridine 5'-diphosphate: listed by MetaLinksDB; metabolite binding; score 917
- Valsartan: listed by MetaLinksDB; metabolite binding; score 417; metabolite activation
- XCL1 (Lymphotactin): listed by NicheNet v1; predicted
- XCL2 (Cytokine SCM-1 beta): listed by NicheNet v1; predicted
- beta-Ionone: listed by MetaLinksDB; metabolite binding; score 322

Receptor: NPFFR2
Protein name: Neuropeptide FF receptor 2